Aerolysin Superfamily (Transporter Classification Database)

Chen, J.S., V. Reddy, J.H. Chen, M.A. Shlykov, W.H. Zheng, J. Cho, M.R. Yen, and M.H. Saier, Jr. (2011). Phylogenetic characterization of transport protein superfamilies: superiority of SuperfamilyTree programs over those based on multiple alignments. J. Mol. Microbiol. Biotechnol. 21: 83-96.
1.C.3 - The α-Hemolysin Channel-forming Toxin (αHL) Family
1.C.4 - The Aerolysin Channel-forming Toxin (Aerolysin) Family
1.C.5 - The Channel-forming ε-toxin (ε-toxin) Family
1.C.13 - The Channel-forming Leukocidin Cytotoxin (Ctx) Family
1.C.14 - The Cytohemolysin (CHL) Family
1.C.43 - The Earthworm Lysenin Toxin (Lysenin) Family
1.C.74 - The Snake Cytotoxin (SCT) Family
1.C.78 - The Crystal Protein (Cry) Family